An enzyme

Reaction:
nucleoside triphosphate + gentamicin = diphosphate + 2''-nucleotidylgentamicin

Reactions in KEGG:
Nucleoside triphosphate + Gentamicin <=> Diphosphate + 2''-Nucleotidylgentamicin (R02432)
ATP + Gentamicin A <=> Diphosphate + 2''-Adenylylgentamicin A (R09047)

Substrates:
nucleoside triphosphate; gentamicin

Products:
diphosphate; 2''-nucleotidylgentamicin

Name of this enzyme: gentamicin 2''-nucleotidyltransferase
EC 2.7.7.46
Class: Transferases > Transferring phosphorus-containing groups > Nucleotidyltransferases
Systematic name: NTP:gentamicin 2''-nucleotidyltransferase
Also called: gentamicin 2''-adenylyltransferase; aminoglycoside adenylyltransferase; gentamycin 2''-nucleotidyltransferase

Comment:
ATP, dATP, CTP, ITP and GTP can act as donors; kanamycin, tobramycin and sisomicin can also act as acceptors. The nucleotidyl residue is transferred to the 2-hydroxy of the 3-amino-3-deoxy-D-glucose moiety in the antibiotic.

Orthologs:
aminoglycoside 2''-adenylyltransferase (aadB, K17881)

History:
EC 2.7.7.46 created 1976

References:
Angelatou F et al. Purification and properties of two gentamicin-modifying enzymes, coded by a single plasmid pPK237 originating from Pseudomonas aeruginosa. J Antibiot (Tokyo) 35:235-44 (1982) PMID:6281224
Naganawa H et al. The structure determination of an enzymatic inactivation product of 3',4'-dideoxykanamycin B. J Antibiot (Tokyo) 24:913-4 (1971) PMID:4946513
Yagisawa M et al. Adenylyldideoxykanamycin B, a product of the inactivation of dideoxykanamycin B by Escherichia coli carrying R factor. J Antibiot (Tokyo) 24:911-2 (1971) PMID:4946512
